MNXR121011: reaction in the MetaNetX namespace

Reaction: hydroxymethylene acetate + NADP(+) + H2O = hydroxyacetone + H(+) + O2 + NADPH
Mass and charge balanced.

The same reaction in each source database:
- MetaCyc RXN-17578: hydroxyacetone + dioxygen + NADPH + H+ => hydroxymethylene acetate + H2O + NADP+
- ModelSEED rxn48129: NADPH + O2 + H+ + Acetol = H2O + NADP + hydroxymethylene acetate
